Cobalamin regulon
Chlorobium phaeobacteroides DSM 266, RegPrecise 3

Biological process: Cobalamin biosynthesis
Effector: Adenosylcobalamin
Regulator family: RF00174
Regulog: Cobalamin - Chlorobiales
Regulator type: RNA regulatory element
Size: 9 genes in 1 operons
Method: comparative genomics reconstruction; positions are relative to the first gene's start codon

Regulated operons:
- btuB7-bluB-cbiP-cobD-cbiB-pduO-btuC-btuD-PF01261. Element: TCTTTCTGTTCGTAG... at -618 (score 76.2). Genes: btuB7 (Cpha266_1115): Outer membrane vitamin B12 receptor BtuB; bluB (Cpha266_1116): Cob(II)yrinic acid a,c-diamide reductase; cbiP (Cpha266_1117): Cobyric acid synthase; cobD (Cpha266_1118): L-threonine 3-O-phosphate decarboxylase (EC 4.1.1.81); cbiB (Cpha266_1119): Adenosylcobinamide-phosphate synthase; pduO (Cpha266_1120): Cob(I)alamin adenosyltransferase PduO (EC 2.5.1.17); btuC (Cpha266_1121): Vitamin B12 ABC transporter, permease component BtuC; btuD (Cpha266_1122): Vitamin B12 ABC transporter, ATPase component BtuD; PF01261 (Cpha266_1123): Xylose isomerase domain protein TIM barrel.
